Social and locomotory behavior enabled by nomo Drer
Organism: Danio rerio
Type: Gene Ontology causal activity model
Gene products: nomo

Activities:
1. activity of nomo [PMID 38253686]
   is causally upstream of or within adult locomotory behavior [PMID 38253686]

2. activity of nomo [PMID 38253686]
   is causally upstream of or within social behavior [PMID 38253686]